Organism: Homo sapiens
Specific function: Mediates sugar transport across membranes. May stimulate V(D)J recombination by the activation of RAG1.
Domains: MtN3_slv (PF03083)

## Gene Ontology
Biological process: DNA recombination; carbohydrate transport; positive regulation of gene expression, epigenetic
Cellular component: integral to membrane; Golgi membrane; plasma membrane; nucleus; endomembrane system; Golgi apparatus
Molecular function: glucoside transmembrane transporter activity

Protein: Sugar transporter SWEET1 (gene SLC50A1, UniProt Q9BRV3, HMDBP11968, locus 1q22); also called HsSWEET1, RAG1-activating protein 1, Solute carrier family 50 member 1, Stromal cell protein